Regulated entity: NT5E
Type: protein
Organism: Homo sapiens
Identifier: P21589
Protein name: 5'-nucleotidase

Curated causal relations that act on it:
- TTK (Dual specificity protein kinase TTK) up-regulates the activity of NT5E by phosphorylation.
  Evidence (PMID 29502948; Homo sapiens): Intermolecular NTE phosphorylation by Mps1 requires a topology in which sites proximal to the NTE interact with the active Mps1 in order to promote phosphorylation.
- HIF1A (Hypoxia-inducible factor 1-alpha) increases the expression of NT5E by transcriptional regulation (indirect).
  Evidence (PMID 12370277; Homo sapiens, epithelial cell): Examination of the CD73 gene promoter identified at least one binding site for hypoxia-inducible factor-1 (HIF-1) and inhibition of HIF-1alpha expression by antisense oligonucleotides resulted in significant inhibition of hypoxia-inducible CD73 expression